Hyaluronan biosynthesis in Streptococcus pyogenes serotype M18 (strain MGAS8232)

Class: Glycan biosynthesis

Member: Hyaluronan synthase, gene hasA (spyM18_2236), UniProt Q8NKX1, EC 2.4.1.212
  [hyaluronan](n) + UDP-N-acetyl-alpha-D-glucosamine = N-acetyl-beta-D-glucosaminyl-(1->4)-[hyaluronan](n) + UDP + H(+) [RHEA:20465]
  N-acetyl-beta-D-glucosaminyl-(1->4)-[hyaluronan](n) + UDP-alpha-D-glucuronate = [hyaluronan](n+1) + UDP + H(+) [RHEA:12528]
  Cofactors: Mg(2+)
  Location: Cell membrane; Multi-pass membrane protein
  Function: Glycosaminoglycan synthesis. The hyaluronic acid capsule is involved in the pathogenicity of group A Streptococci; it may be the major virulence determinant.
